Tropomyosin alpha-1 chain (gene TPM1, UniProt P09493, HMDBP08070, locus 15q22.1); also called Alpha-tropomyosin, Tropomyosin-1

Organism: Homo sapiens
Location: Cytoplasm; cytoskeleton
General function: Replication, recombination and repair
Specific function: Binds to actin filaments in muscle and non-muscle cells. Plays a central role, in association with the troponin complex, in the calcium dependent regulation of vertebrate striated muscle contraction. Smooth muscle contraction is regulated by interaction with caldesmon. In non-muscle cells is implicated in stabilizing cytoskeleton actin filaments
Domains: Tropomyosin (PF00261)

Pathways:
Acebutolol Action Pathway (SMP00296); Alprenolol Action Pathway (SMP00297); Amiodarone Action Pathway (SMP00665); Amlodipine Action Pathway (SMP00376); Arbutamine Action Pathway (SMP00664); Atenolol Action Pathway (SMP00298); Betaxolol Action Pathway (SMP00299); Bevantolol Action Pathway (SMP00668); Bisoprolol Action Pathway (SMP00300); Bopindolol Action Pathway (SMP00657); Bupranolol Action Pathway (SMP00670); Carteolol Action Pathway (SMP00658); Carvedilol Action Pathway (SMP00367); Diltiazem Action Pathway (SMP00359); Disopyramide Action Pathway (SMP00325); Dobutamine Action Pathway (SMP00662); Epinephrine Action Pathway (SMP00661); Esmolol Action Pathway (SMP00301); Felodipine Action Pathway (SMP00377); Flecainide Action Pathway (SMP00331); Fosphenytoin (Antiarrhythmic) Action Pathway (SMP00326); Ibutilide Action Pathway (SMP00332); Isoprenaline Action Pathway (SMP00663); Isradipine Action Pathway (SMP00378); Labetalol Action Pathway (SMP00368); Levobunolol Action Pathway (SMP00666); Lidocaine (Antiarrhythmic) Action Pathway (SMP00328); Metipranolol Action Pathway (SMP00667); Metoprolol Action Pathway (SMP00302); Mexiletine Action Pathway (SMP00329); Muscle/Heart Contraction (SMP00588); Nadolol Action Pathway (SMP00303); Nebivolol Action Pathway (SMP00366); Nifedipine Action Pathway (SMP00379); Nimodipine Action Pathway (SMP00380); Nisoldipine Action Pathway (SMP00381); Nitrendipine Action Pathway (SMP00382); Oxprenolol Action Pathway (SMP00304); Penbutolol Action Pathway (SMP00305); Phenytoin (Antiarrhythmic) Action Pathway (SMP00327); Pindolol Action Pathway (SMP00306); Practolol Action Pathway (SMP00669); Procainamide (Antiarrhythmic) Action Pathway (SMP00324); Propranolol Action Pathway (SMP00307); Quinidine Action Pathway (SMP00323); Sotalol Action Pathway (SMP00660); Timolol Action Pathway (SMP00659); Tocainide Action Pathway (SMP00330); Verapamil Action Pathway (SMP00375)

Associated metabolites:
Calcium

References:
PMID 14702039, PMID 15489334, PMID 11840567, PMID 9822100, PMID 12974739, PMID 8205619, PMID 7898523, PMID 3548719, PMID 3336357, PMID 3336363, PMID 15249230, PMID 3138425, PMID 8450225, PMID 8523464, PMID 11273725